3-methylsydnone-5-nitrosimine
Mus musculus, Comparative Toxicogenomics Database, MeSH C092610

Interactions in context:
- 3-methylsydnone-5-nitrosimine inhibits the reaction [NOS2 gene mutant form results in decreased susceptibility to Indomethacin] (PMID 10964977)
- 3-methylsydnone-5-nitrosimine inhibits the reaction [NOS2 gene mutant form results in decreased susceptibility to Zymosan] (PMID 10964977)
